Caption: Schematic representation of phenylpropanoid/flavonoid pathway as affected by the chlorosis mutation. Red and green font indicate up- and down-regulated genes, respectively, in the chlorotic leaves compared to shaded plants. Significantly changed metabolites are shown with a barplot (E and G indicate chlorotic and green leaves, respectively) while compounds that were not identified in this study are shown in gray font. PAL, phenylalanine ammonia-lyase; C4H, cinnamate 4-hydroxylase; 4Cl, 4-coumarate--CoA ligase; CHI, chalcone isomerase; CHS, chalcone synthase; F3′5′H, flavonoid 3′, 5′-hydroxylase; F3H, flavanone 3-hydroxylase; F3′H, flavonoid 3′-monooxygenase; FLS, flavonol synthase; DFR, dihydroflavonol-4-reductase; ANR, anthocyanidin reductase; ANS, anthocyanidin synthase; LAR, leucoanthocyanidin reductase
Paper: Metabolomics analysis reveals the metabolic and functional roles of flavonoids in light-sensitive tea leaves. Qunfeng Zhang, et al. BMC Plant Biol. 2017;17:64. PMC5359985, F5
Pathway figure: Schematic representation of phenylpropanoid/flavonoid pathway as affected by the chlorosis mutation
